# Ciclopirox Drug Metabolism (PW132372)

Organism: Homo sapiens
Category: Metabolic

## Description
Ciclopirox is a drug that is not metabolized by the human body as determined by current research and biotransformer analysis. Ciclopirox passes through the liver and is then excreted from the body mainly through the kidney.

## Proteins
Solute carrier organic anion transporter family member 1B1 (SLCO1B1, Q9Y6L6)

## Compounds and other labels in the diagram
Ciclopirox; Liver

## References
PMID 29126136